SMb20537 regulon
Rhizobium leguminosarum bv. viciae 3841, RegPrecise 3

Biological process: Sugar utilization
Regulator family: LacI
Regulator locus tag: RL0083
Regulog: SMb20537 - Rhizobiales
Regulator type: Transcription factor
Size: 4 genes in 2 operons
Method: comparative genomics reconstruction; positions are relative to the first gene's start codon

Regulated operons:
- SMb20538. Site: ATAATGCAAATTTGCAAGAA at -129 (score 6.2). Genes: SMb20538 (RL0082): Sugar ABC transporter, substrate-binding protein.
- SMb20537-COG4289-COG0111. Site: TTCTTGCAAATTTGCATTAT at -38 (score 6.2). Genes: SMb20537 (RL0083): Transcriptional regulator, LacI family; COG4289 (RL0084): Uncharacterized protein conserved in bacteria; COG0111 (RL0085): Phosphoglycerate dehydrogenase and related dehydrogenases.
